Organism: Drosophila sechellia (Fruit fly)

Member: Tryptophan 2,3-dioxygenase, gene v, UniProt B4IDV8, EC 1.13.11.11
  L-tryptophan + O2 = N-formyl-L-kynurenine [RHEA:24536]
  Cofactors: heme
  Function: Heme-dependent dioxygenase that catalyzes the oxidative cleavage of the L-tryptophan (L-Trp) pyrrole ring and converts L-tryptophan to N-formyl-L-kynurenine. Catalyzes the oxidative cleavage of the indole moiety.
  Evidence for the pathway: by sequence model

Pathway: ommochrome biosynthesis (pigment biosynthesis) in Drosophila sechellia (Fruit fly).
